4-(5-benzo(1,3)dioxol-5-yl-4-pyridin-2-yl-1H-imidazol-2-yl)benzamide (part 48 of 119)
Homo sapiens, Comparative Toxicogenomics Database, MeSH C459179

- [NOG protein co-treated with Phenylmercuric Acetate co-treated with dorsomorphin co-treated with 4-(5-benzo(1,3)dioxol-5-yl-4-pyridin-2-yl-1H-imidazol-2-yl)benzamide] results in decreased expression of GPRASP3 mRNA (PMID 27188386)
- [NOG protein co-treated with Valproic Acid co-treated with dorsomorphin co-treated with 4-(5-benzo(1,3)dioxol-5-yl-4-pyridin-2-yl-1H-imidazol-2-yl)benzamide] results in decreased expression of GPRASP3 mRNA (PMID 27188386)
- [NOG protein co-treated with mercuric bromide co-treated with dorsomorphin co-treated with 4-(5-benzo(1,3)dioxol-5-yl-4-pyridin-2-yl-1H-imidazol-2-yl)benzamide] results in increased expression of GPRC5A mRNA (PMID 27188386)
- [NOG protein co-treated with Phenylmercuric Acetate co-treated with dorsomorphin co-treated with 4-(5-benzo(1,3)dioxol-5-yl-4-pyridin-2-yl-1H-imidazol-2-yl)benzamide] results in increased expression of GPRC5A mRNA (PMID 27188386)
- [NOG protein co-treated with Phenylmercuric Acetate co-treated with dorsomorphin co-treated with 4-(5-benzo(1,3)dioxol-5-yl-4-pyridin-2-yl-1H-imidazol-2-yl)benzamide] results in decreased expression of GPRC5B mRNA (PMID 27188386)
- [NOG protein co-treated with trichostatin A co-treated with dorsomorphin co-treated with 4-(5-benzo(1,3)dioxol-5-yl-4-pyridin-2-yl-1H-imidazol-2-yl)benzamide] results in decreased expression of GPRC5B mRNA (PMID 27188386)
- [NOG protein co-treated with Vorinostat co-treated with dorsomorphin co-treated with 4-(5-benzo(1,3)dioxol-5-yl-4-pyridin-2-yl-1H-imidazol-2-yl)benzamide] results in decreased expression of GPRC5B mRNA (PMID 27188386)
- [NOG protein co-treated with Valproic Acid co-treated with dorsomorphin co-treated with 4-(5-benzo(1,3)dioxol-5-yl-4-pyridin-2-yl-1H-imidazol-2-yl)benzamide] results in decreased expression of GPSM1 mRNA (PMID 27188386)
- [NOG protein co-treated with p-Chloromercuribenzoic Acid co-treated with dorsomorphin co-treated with 4-(5-benzo(1,3)dioxol-5-yl-4-pyridin-2-yl-1H-imidazol-2-yl)benzamide] results in decreased expression of GPX1 mRNA (PMID 27188386)
- [NOG protein co-treated with mercuric bromide co-treated with dorsomorphin co-treated with 4-(5-benzo(1,3)dioxol-5-yl-4-pyridin-2-yl-1H-imidazol-2-yl)benzamide] results in increased expression of GPX3 mRNA (PMID 27188386)
- [NOG protein co-treated with Phenylmercuric Acetate co-treated with dorsomorphin co-treated with 4-(5-benzo(1,3)dioxol-5-yl-4-pyridin-2-yl-1H-imidazol-2-yl)benzamide] results in increased expression of GPX3 mRNA (PMID 27188386)
- [NOG protein co-treated with Valproic Acid co-treated with dorsomorphin co-treated with 4-(5-benzo(1,3)dioxol-5-yl-4-pyridin-2-yl-1H-imidazol-2-yl)benzamide] results in increased expression of GPX3 mRNA (PMID 27188386)
- [NOG protein co-treated with Phenylmercuric Acetate co-treated with dorsomorphin co-treated with 4-(5-benzo(1,3)dioxol-5-yl-4-pyridin-2-yl-1H-imidazol-2-yl)benzamide] results in decreased expression of GPX7 mRNA (PMID 27188386)
- [NOG protein co-treated with Valproic Acid co-treated with dorsomorphin co-treated with 4-(5-benzo(1,3)dioxol-5-yl-4-pyridin-2-yl-1H-imidazol-2-yl)benzamide] results in decreased expression of GPX7 mRNA (PMID 27188386)
- [NOG protein co-treated with mercuric bromide co-treated with dorsomorphin co-treated with 4-(5-benzo(1,3)dioxol-5-yl-4-pyridin-2-yl-1H-imidazol-2-yl)benzamide] results in decreased expression of GRAMD1C mRNA (PMID 27188386)
- [NOG protein co-treated with p-Chloromercuribenzoic Acid co-treated with dorsomorphin co-treated with 4-(5-benzo(1,3)dioxol-5-yl-4-pyridin-2-yl-1H-imidazol-2-yl)benzamide] results in decreased expression of GRAMD1C mRNA (PMID 27188386)
- [NOG protein co-treated with Phenylmercuric Acetate co-treated with dorsomorphin co-treated with 4-(5-benzo(1,3)dioxol-5-yl-4-pyridin-2-yl-1H-imidazol-2-yl)benzamide] results in decreased expression of GRAMD1C mRNA (PMID 27188386)
- [NOG protein co-treated with Phenylmercuric Acetate co-treated with dorsomorphin co-treated with 4-(5-benzo(1,3)dioxol-5-yl-4-pyridin-2-yl-1H-imidazol-2-yl)benzamide] results in increased expression of GRAMD2B mRNA (PMID 27188386)
- [NOG protein co-treated with entinostat co-treated with dorsomorphin co-treated with 4-(5-benzo(1,3)dioxol-5-yl-4-pyridin-2-yl-1H-imidazol-2-yl)benzamide] results in increased expression of GRB14 mRNA (PMID 27188386)
- [NOG protein co-treated with Valproic Acid co-treated with dorsomorphin co-treated with 4-(5-benzo(1,3)dioxol-5-yl-4-pyridin-2-yl-1H-imidazol-2-yl)benzamide] results in increased expression of GRB14 mRNA (PMID 27188386)
- [NOG protein co-treated with Valproic Acid co-treated with dorsomorphin co-treated with 4-(5-benzo(1,3)dioxol-5-yl-4-pyridin-2-yl-1H-imidazol-2-yl)benzamide] results in decreased expression of GREB1 mRNA (PMID 27188386)
- [NOG protein co-treated with Valproic Acid co-treated with dorsomorphin co-treated with 4-(5-benzo(1,3)dioxol-5-yl-4-pyridin-2-yl-1H-imidazol-2-yl)benzamide] results in decreased expression of GREB1L mRNA (PMID 27188386)
- 4-(5-benzo(1,3)dioxol-5-yl-4-pyridin-2-yl-1H-imidazol-2-yl)benzamide inhibits the reaction [Asbestos, Crocidolite results in increased expression of GREM1 mRNA] (PMID 17975199)
- 4-(5-benzo(1,3)dioxol-5-yl-4-pyridin-2-yl-1H-imidazol-2-yl)benzamide inhibits the reaction [TGFB1 protein results in increased expression of GREM1 mRNA] (PMID 17975199)
- [NOG protein co-treated with belinostat co-treated with dorsomorphin co-treated with 4-(5-benzo(1,3)dioxol-5-yl-4-pyridin-2-yl-1H-imidazol-2-yl)benzamide] results in increased expression of GREM1 mRNA (PMID 27188386)
- [NOG protein co-treated with mercuric bromide co-treated with dorsomorphin co-treated with 4-(5-benzo(1,3)dioxol-5-yl-4-pyridin-2-yl-1H-imidazol-2-yl)benzamide] results in increased expression of GREM1 mRNA (PMID 27188386)
- [NOG protein co-treated with methylmercuric chloride co-treated with dorsomorphin co-treated with 4-(5-benzo(1,3)dioxol-5-yl-4-pyridin-2-yl-1H-imidazol-2-yl)benzamide] results in increased expression of GREM1 mRNA (PMID 27188386)
- [NOG protein co-treated with Panobinostat co-treated with dorsomorphin co-treated with 4-(5-benzo(1,3)dioxol-5-yl-4-pyridin-2-yl-1H-imidazol-2-yl)benzamide] results in increased expression of GREM1 mRNA (PMID 27188386)
- [NOG protein co-treated with p-Chloromercuribenzoic Acid co-treated with dorsomorphin co-treated with 4-(5-benzo(1,3)dioxol-5-yl-4-pyridin-2-yl-1H-imidazol-2-yl)benzamide] results in increased expression of GREM1 mRNA (PMID 27188386)
- [NOG protein co-treated with Phenylmercuric Acetate co-treated with dorsomorphin co-treated with 4-(5-benzo(1,3)dioxol-5-yl-4-pyridin-2-yl-1H-imidazol-2-yl)benzamide] results in increased expression of GREM1 mRNA (PMID 27188386)
- [NOG protein co-treated with trichostatin A co-treated with dorsomorphin co-treated with 4-(5-benzo(1,3)dioxol-5-yl-4-pyridin-2-yl-1H-imidazol-2-yl)benzamide] results in increased expression of GREM1 mRNA (PMID 27188386)
- [NOG protein co-treated with Valproic Acid co-treated with dorsomorphin co-treated with 4-(5-benzo(1,3)dioxol-5-yl-4-pyridin-2-yl-1H-imidazol-2-yl)benzamide] results in increased expression of GREM1 mRNA (PMID 27188386)
- [NOG protein co-treated with Vorinostat co-treated with dorsomorphin co-treated with 4-(5-benzo(1,3)dioxol-5-yl-4-pyridin-2-yl-1H-imidazol-2-yl)benzamide] results in increased expression of GREM1 mRNA (PMID 27188386)
- [NOG protein co-treated with mercuric bromide co-treated with dorsomorphin co-treated with 4-(5-benzo(1,3)dioxol-5-yl-4-pyridin-2-yl-1H-imidazol-2-yl)benzamide] results in increased expression of GRHL1 mRNA (PMID 27188386)
- [NOG protein co-treated with Panobinostat co-treated with dorsomorphin co-treated with 4-(5-benzo(1,3)dioxol-5-yl-4-pyridin-2-yl-1H-imidazol-2-yl)benzamide] results in increased expression of GRHL1 mRNA (PMID 27188386)
- [NOG protein co-treated with mercuric bromide co-treated with dorsomorphin co-treated with 4-(5-benzo(1,3)dioxol-5-yl-4-pyridin-2-yl-1H-imidazol-2-yl)benzamide] results in increased expression of GRHL2 mRNA (PMID 27188386)
- [NOG protein co-treated with Panobinostat co-treated with dorsomorphin co-treated with 4-(5-benzo(1,3)dioxol-5-yl-4-pyridin-2-yl-1H-imidazol-2-yl)benzamide] results in increased expression of GRHL2 mRNA (PMID 27188386)
- [NOG protein co-treated with Phenylmercuric Acetate co-treated with dorsomorphin co-treated with 4-(5-benzo(1,3)dioxol-5-yl-4-pyridin-2-yl-1H-imidazol-2-yl)benzamide] results in increased expression of GRHL2 mRNA (PMID 27188386)
- [NOG protein co-treated with trichostatin A co-treated with dorsomorphin co-treated with 4-(5-benzo(1,3)dioxol-5-yl-4-pyridin-2-yl-1H-imidazol-2-yl)benzamide] results in increased expression of GRHL2 mRNA (PMID 27188386)
- [NOG protein co-treated with Valproic Acid co-treated with dorsomorphin co-treated with 4-(5-benzo(1,3)dioxol-5-yl-4-pyridin-2-yl-1H-imidazol-2-yl)benzamide] results in increased expression of GRHL2 mRNA (PMID 27188386)
- [NOG protein co-treated with belinostat co-treated with dorsomorphin co-treated with 4-(5-benzo(1,3)dioxol-5-yl-4-pyridin-2-yl-1H-imidazol-2-yl)benzamide] results in increased expression of GRHL3 mRNA (PMID 27188386)
- [NOG protein co-treated with mercuric bromide co-treated with dorsomorphin co-treated with 4-(5-benzo(1,3)dioxol-5-yl-4-pyridin-2-yl-1H-imidazol-2-yl)benzamide] results in increased expression of GRHL3 mRNA (PMID 27188386)
- [NOG protein co-treated with Panobinostat co-treated with dorsomorphin co-treated with 4-(5-benzo(1,3)dioxol-5-yl-4-pyridin-2-yl-1H-imidazol-2-yl)benzamide] results in increased expression of GRHL3 mRNA (PMID 27188386)
- [NOG protein co-treated with p-Chloromercuribenzoic Acid co-treated with dorsomorphin co-treated with 4-(5-benzo(1,3)dioxol-5-yl-4-pyridin-2-yl-1H-imidazol-2-yl)benzamide] results in increased expression of GRHL3 mRNA (PMID 27188386)
- [NOG protein co-treated with Phenylmercuric Acetate co-treated with dorsomorphin co-treated with 4-(5-benzo(1,3)dioxol-5-yl-4-pyridin-2-yl-1H-imidazol-2-yl)benzamide] results in increased expression of GRHL3 mRNA (PMID 27188386)
- [NOG protein co-treated with trichostatin A co-treated with dorsomorphin co-treated with 4-(5-benzo(1,3)dioxol-5-yl-4-pyridin-2-yl-1H-imidazol-2-yl)benzamide] results in increased expression of GRHL3 mRNA (PMID 27188386)
- [NOG protein co-treated with Valproic Acid co-treated with dorsomorphin co-treated with 4-(5-benzo(1,3)dioxol-5-yl-4-pyridin-2-yl-1H-imidazol-2-yl)benzamide] results in increased expression of GRHL3 mRNA (PMID 27188386)
- [NOG protein co-treated with Vorinostat co-treated with dorsomorphin co-treated with 4-(5-benzo(1,3)dioxol-5-yl-4-pyridin-2-yl-1H-imidazol-2-yl)benzamide] results in increased expression of GRHL3 mRNA (PMID 27188386)
- [NOG protein co-treated with entinostat co-treated with dorsomorphin co-treated with 4-(5-benzo(1,3)dioxol-5-yl-4-pyridin-2-yl-1H-imidazol-2-yl)benzamide] results in decreased expression of GRIA1 mRNA (PMID 27188386)
- [NOG protein co-treated with Panobinostat co-treated with dorsomorphin co-treated with 4-(5-benzo(1,3)dioxol-5-yl-4-pyridin-2-yl-1H-imidazol-2-yl)benzamide] results in decreased expression of GRIA1 mRNA (PMID 27188386)
- [NOG protein co-treated with trichostatin A co-treated with dorsomorphin co-treated with 4-(5-benzo(1,3)dioxol-5-yl-4-pyridin-2-yl-1H-imidazol-2-yl)benzamide] results in decreased expression of GRIA1 mRNA (PMID 27188386)
- [NOG protein co-treated with trichostatin A co-treated with dorsomorphin co-treated with 4-(5-benzo(1,3)dioxol-5-yl-4-pyridin-2-yl-1H-imidazol-2-yl)benzamide] results in increased expression of GRIA2 mRNA (PMID 27188386)
- [NOG protein co-treated with Vorinostat co-treated with dorsomorphin co-treated with 4-(5-benzo(1,3)dioxol-5-yl-4-pyridin-2-yl-1H-imidazol-2-yl)benzamide] results in increased expression of GRIA2 mRNA (PMID 27188386)
- [NOG protein co-treated with mercuric bromide co-treated with dorsomorphin co-treated with 4-(5-benzo(1,3)dioxol-5-yl-4-pyridin-2-yl-1H-imidazol-2-yl)benzamide] results in decreased expression of GRIA3 mRNA (PMID 27188386)
- [NOG protein co-treated with Panobinostat co-treated with dorsomorphin co-treated with 4-(5-benzo(1,3)dioxol-5-yl-4-pyridin-2-yl-1H-imidazol-2-yl)benzamide] results in decreased expression of GRIA3 mRNA (PMID 27188386)
- [NOG protein co-treated with p-Chloromercuribenzoic Acid co-treated with dorsomorphin co-treated with 4-(5-benzo(1,3)dioxol-5-yl-4-pyridin-2-yl-1H-imidazol-2-yl)benzamide] results in decreased expression of GRIA3 mRNA (PMID 27188386)
- [NOG protein co-treated with Phenylmercuric Acetate co-treated with dorsomorphin co-treated with 4-(5-benzo(1,3)dioxol-5-yl-4-pyridin-2-yl-1H-imidazol-2-yl)benzamide] results in decreased expression of GRIA3 mRNA (PMID 27188386)
- [NOG protein co-treated with Vorinostat co-treated with dorsomorphin co-treated with 4-(5-benzo(1,3)dioxol-5-yl-4-pyridin-2-yl-1H-imidazol-2-yl)benzamide] results in increased expression of GRIA4 mRNA (PMID 27188386)
- [NOG protein co-treated with Panobinostat co-treated with dorsomorphin co-treated with 4-(5-benzo(1,3)dioxol-5-yl-4-pyridin-2-yl-1H-imidazol-2-yl)benzamide] results in decreased expression of GRIK3 mRNA (PMID 27188386)
- [NOG protein co-treated with trichostatin A co-treated with dorsomorphin co-treated with 4-(5-benzo(1,3)dioxol-5-yl-4-pyridin-2-yl-1H-imidazol-2-yl)benzamide] results in decreased expression of GRIK3 mRNA (PMID 27188386)
- [NOG protein co-treated with Valproic Acid co-treated with dorsomorphin co-treated with 4-(5-benzo(1,3)dioxol-5-yl-4-pyridin-2-yl-1H-imidazol-2-yl)benzamide] results in decreased expression of GRIK3 mRNA (PMID 27188386)
- [NOG protein co-treated with Vorinostat co-treated with dorsomorphin co-treated with 4-(5-benzo(1,3)dioxol-5-yl-4-pyridin-2-yl-1H-imidazol-2-yl)benzamide] results in decreased expression of GRIK3 mRNA (PMID 27188386)
- [NOG protein co-treated with entinostat co-treated with dorsomorphin co-treated with 4-(5-benzo(1,3)dioxol-5-yl-4-pyridin-2-yl-1H-imidazol-2-yl)benzamide] results in increased expression of GRIN2A mRNA (PMID 27188386)
- [NOG protein co-treated with mercuric bromide co-treated with dorsomorphin co-treated with 4-(5-benzo(1,3)dioxol-5-yl-4-pyridin-2-yl-1H-imidazol-2-yl)benzamide] results in decreased expression of GRIN2A mRNA (PMID 27188386)
- [NOG protein co-treated with Panobinostat co-treated with dorsomorphin co-treated with 4-(5-benzo(1,3)dioxol-5-yl-4-pyridin-2-yl-1H-imidazol-2-yl)benzamide] results in decreased expression of GRIN2A mRNA (PMID 27188386)
- [NOG protein co-treated with p-Chloromercuribenzoic Acid co-treated with dorsomorphin co-treated with 4-(5-benzo(1,3)dioxol-5-yl-4-pyridin-2-yl-1H-imidazol-2-yl)benzamide] results in decreased expression of GRIN2A mRNA (PMID 27188386)
- [NOG protein co-treated with Phenylmercuric Acetate co-treated with dorsomorphin co-treated with 4-(5-benzo(1,3)dioxol-5-yl-4-pyridin-2-yl-1H-imidazol-2-yl)benzamide] results in decreased expression of GRIN2A mRNA (PMID 27188386)
- [NOG protein co-treated with Valproic Acid co-treated with dorsomorphin co-treated with 4-(5-benzo(1,3)dioxol-5-yl-4-pyridin-2-yl-1H-imidazol-2-yl)benzamide] results in decreased expression of GRINA mRNA (PMID 27188386)
- [NOG protein co-treated with Valproic Acid co-treated with dorsomorphin co-treated with 4-(5-benzo(1,3)dioxol-5-yl-4-pyridin-2-yl-1H-imidazol-2-yl)benzamide] results in increased expression of GRK3 mRNA (PMID 27188386)
- [NOG protein co-treated with Valproic Acid co-treated with dorsomorphin co-treated with 4-(5-benzo(1,3)dioxol-5-yl-4-pyridin-2-yl-1H-imidazol-2-yl)benzamide] results in increased expression of GRK5 mRNA (PMID 27188386)
- [NOG protein co-treated with entinostat co-treated with dorsomorphin co-treated with 4-(5-benzo(1,3)dioxol-5-yl-4-pyridin-2-yl-1H-imidazol-2-yl)benzamide] results in increased expression of GRK6 mRNA (PMID 27188386)
- [NOG protein co-treated with Panobinostat co-treated with dorsomorphin co-treated with 4-(5-benzo(1,3)dioxol-5-yl-4-pyridin-2-yl-1H-imidazol-2-yl)benzamide] results in decreased expression of GRM3 mRNA (PMID 27188386)
- [NOG protein co-treated with p-Chloromercuribenzoic Acid co-treated with dorsomorphin co-treated with 4-(5-benzo(1,3)dioxol-5-yl-4-pyridin-2-yl-1H-imidazol-2-yl)benzamide] results in decreased expression of GRM3 mRNA (PMID 27188386)
- [NOG protein co-treated with Phenylmercuric Acetate co-treated with dorsomorphin co-treated with 4-(5-benzo(1,3)dioxol-5-yl-4-pyridin-2-yl-1H-imidazol-2-yl)benzamide] results in decreased expression of GRM3 mRNA (PMID 27188386)
- [NOG protein co-treated with trichostatin A co-treated with dorsomorphin co-treated with 4-(5-benzo(1,3)dioxol-5-yl-4-pyridin-2-yl-1H-imidazol-2-yl)benzamide] results in decreased expression of GRM3 mRNA (PMID 27188386)
- [NOG protein co-treated with Valproic Acid co-treated with dorsomorphin co-treated with 4-(5-benzo(1,3)dioxol-5-yl-4-pyridin-2-yl-1H-imidazol-2-yl)benzamide] results in decreased expression of GRM3 mRNA (PMID 27188386)
- [NOG protein co-treated with Vorinostat co-treated with dorsomorphin co-treated with 4-(5-benzo(1,3)dioxol-5-yl-4-pyridin-2-yl-1H-imidazol-2-yl)benzamide] results in decreased expression of GRM3 mRNA (PMID 27188386)
- [NOG protein co-treated with entinostat co-treated with dorsomorphin co-treated with 4-(5-benzo(1,3)dioxol-5-yl-4-pyridin-2-yl-1H-imidazol-2-yl)benzamide] results in decreased expression of GRP mRNA (PMID 27188386)
- [NOG protein co-treated with Valproic Acid co-treated with dorsomorphin co-treated with 4-(5-benzo(1,3)dioxol-5-yl-4-pyridin-2-yl-1H-imidazol-2-yl)benzamide] results in decreased expression of GRP mRNA (PMID 27188386)
- [NOG protein co-treated with Phenylmercuric Acetate co-treated with dorsomorphin co-treated with 4-(5-benzo(1,3)dioxol-5-yl-4-pyridin-2-yl-1H-imidazol-2-yl)benzamide] results in decreased expression of GRSF1 mRNA (PMID 27188386)
- [NOG protein co-treated with Valproic Acid co-treated with dorsomorphin co-treated with 4-(5-benzo(1,3)dioxol-5-yl-4-pyridin-2-yl-1H-imidazol-2-yl)benzamide] results in decreased expression of GSAP mRNA (PMID 27188386)
- [NOG protein co-treated with Vorinostat co-treated with dorsomorphin co-treated with 4-(5-benzo(1,3)dioxol-5-yl-4-pyridin-2-yl-1H-imidazol-2-yl)benzamide] results in decreased expression of GSAP mRNA (PMID 27188386)
- [NOG protein co-treated with entinostat co-treated with dorsomorphin co-treated with 4-(5-benzo(1,3)dioxol-5-yl-4-pyridin-2-yl-1H-imidazol-2-yl)benzamide] results in decreased expression of GSDME mRNA (PMID 27188386)
- [NOG protein co-treated with trichostatin A co-treated with dorsomorphin co-treated with 4-(5-benzo(1,3)dioxol-5-yl-4-pyridin-2-yl-1H-imidazol-2-yl)benzamide] results in decreased expression of GSDME mRNA (PMID 27188386)
- [NOG protein co-treated with entinostat co-treated with dorsomorphin co-treated with 4-(5-benzo(1,3)dioxol-5-yl-4-pyridin-2-yl-1H-imidazol-2-yl)benzamide] results in increased expression of GSE1 mRNA (PMID 27188386)
- [NOG protein co-treated with methylmercuric chloride co-treated with dorsomorphin co-treated with 4-(5-benzo(1,3)dioxol-5-yl-4-pyridin-2-yl-1H-imidazol-2-yl)benzamide] results in increased expression of GSE1 mRNA (PMID 27188386)
- [NOG protein co-treated with belinostat co-treated with dorsomorphin co-treated with 4-(5-benzo(1,3)dioxol-5-yl-4-pyridin-2-yl-1H-imidazol-2-yl)benzamide] results in decreased expression of GSEC mRNA (PMID 27188386)
- [NOG protein co-treated with entinostat co-treated with dorsomorphin co-treated with 4-(5-benzo(1,3)dioxol-5-yl-4-pyridin-2-yl-1H-imidazol-2-yl)benzamide] results in decreased expression of GSEC mRNA (PMID 27188386)
- [NOG protein co-treated with Panobinostat co-treated with dorsomorphin co-treated with 4-(5-benzo(1,3)dioxol-5-yl-4-pyridin-2-yl-1H-imidazol-2-yl)benzamide] results in decreased expression of GSEC mRNA (PMID 27188386)
- [NOG protein co-treated with Valproic Acid co-treated with dorsomorphin co-treated with 4-(5-benzo(1,3)dioxol-5-yl-4-pyridin-2-yl-1H-imidazol-2-yl)benzamide] results in decreased expression of GSEC mRNA (PMID 27188386)
- [NOG protein co-treated with entinostat co-treated with dorsomorphin co-treated with 4-(5-benzo(1,3)dioxol-5-yl-4-pyridin-2-yl-1H-imidazol-2-yl)benzamide] results in decreased expression of GSK3B mRNA (PMID 27188386)
- [NOG protein co-treated with Valproic Acid co-treated with dorsomorphin co-treated with 4-(5-benzo(1,3)dioxol-5-yl-4-pyridin-2-yl-1H-imidazol-2-yl)benzamide] results in decreased expression of GSK3B mRNA (PMID 27188386)
- [NOG protein co-treated with trichostatin A co-treated with dorsomorphin co-treated with 4-(5-benzo(1,3)dioxol-5-yl-4-pyridin-2-yl-1H-imidazol-2-yl)benzamide] results in increased expression of GSN mRNA (PMID 27188386)
- [NOG protein co-treated with Valproic Acid co-treated with dorsomorphin co-treated with 4-(5-benzo(1,3)dioxol-5-yl-4-pyridin-2-yl-1H-imidazol-2-yl)benzamide] results in increased expression of GSN mRNA (PMID 27188386)
- [NOG protein co-treated with methylmercuric chloride co-treated with dorsomorphin co-treated with 4-(5-benzo(1,3)dioxol-5-yl-4-pyridin-2-yl-1H-imidazol-2-yl)benzamide] results in increased expression of GSPT1 mRNA (PMID 27188386)
- [NOG protein co-treated with Valproic Acid co-treated with dorsomorphin co-treated with 4-(5-benzo(1,3)dioxol-5-yl-4-pyridin-2-yl-1H-imidazol-2-yl)benzamide] results in increased expression of GSPT1 mRNA (PMID 27188386)
- [NOG protein co-treated with trichostatin A co-treated with dorsomorphin co-treated with 4-(5-benzo(1,3)dioxol-5-yl-4-pyridin-2-yl-1H-imidazol-2-yl)benzamide] results in decreased expression of GSPT2 mRNA (PMID 27188386)
- [NOG protein co-treated with mercuric bromide co-treated with dorsomorphin co-treated with 4-(5-benzo(1,3)dioxol-5-yl-4-pyridin-2-yl-1H-imidazol-2-yl)benzamide] results in increased expression of GSR mRNA (PMID 27188386)
- [NOG protein co-treated with p-Chloromercuribenzoic Acid co-treated with dorsomorphin co-treated with 4-(5-benzo(1,3)dioxol-5-yl-4-pyridin-2-yl-1H-imidazol-2-yl)benzamide] results in increased expression of GSR mRNA (PMID 27188386)
- [NOG protein co-treated with Phenylmercuric Acetate co-treated with dorsomorphin co-treated with 4-(5-benzo(1,3)dioxol-5-yl-4-pyridin-2-yl-1H-imidazol-2-yl)benzamide] results in increased expression of GSR mRNA (PMID 27188386)
- [NOG protein co-treated with mercuric bromide co-treated with dorsomorphin co-treated with 4-(5-benzo(1,3)dioxol-5-yl-4-pyridin-2-yl-1H-imidazol-2-yl)benzamide] results in decreased expression of GSTM2 mRNA (PMID 27188386)
- [NOG protein co-treated with Phenylmercuric Acetate co-treated with dorsomorphin co-treated with 4-(5-benzo(1,3)dioxol-5-yl-4-pyridin-2-yl-1H-imidazol-2-yl)benzamide] results in decreased expression of GSTM2 mRNA (PMID 27188386)
- [NOG protein co-treated with Valproic Acid co-treated with dorsomorphin co-treated with 4-(5-benzo(1,3)dioxol-5-yl-4-pyridin-2-yl-1H-imidazol-2-yl)benzamide] results in increased expression of GSTM3 mRNA (PMID 27188386)
- [NOG protein co-treated with trichostatin A co-treated with dorsomorphin co-treated with 4-(5-benzo(1,3)dioxol-5-yl-4-pyridin-2-yl-1H-imidazol-2-yl)benzamide] results in increased expression of GSTO1 mRNA (PMID 27188386)
- [NOG protein co-treated with mercuric bromide co-treated with dorsomorphin co-treated with 4-(5-benzo(1,3)dioxol-5-yl-4-pyridin-2-yl-1H-imidazol-2-yl)benzamide] results in increased expression of GSTP1 mRNA (PMID 27188386)
- [NOG protein co-treated with Phenylmercuric Acetate co-treated with dorsomorphin co-treated with 4-(5-benzo(1,3)dioxol-5-yl-4-pyridin-2-yl-1H-imidazol-2-yl)benzamide] results in increased expression of GSTP1 mRNA (PMID 27188386)
- [NOG protein co-treated with Valproic Acid co-treated with dorsomorphin co-treated with 4-(5-benzo(1,3)dioxol-5-yl-4-pyridin-2-yl-1H-imidazol-2-yl)benzamide] results in increased expression of GSTP1 mRNA (PMID 27188386)
- [NOG protein co-treated with p-Chloromercuribenzoic Acid co-treated with dorsomorphin co-treated with 4-(5-benzo(1,3)dioxol-5-yl-4-pyridin-2-yl-1H-imidazol-2-yl)benzamide] results in decreased expression of GTF2H1 mRNA (PMID 27188386)
- [NOG protein co-treated with Phenylmercuric Acetate co-treated with dorsomorphin co-treated with 4-(5-benzo(1,3)dioxol-5-yl-4-pyridin-2-yl-1H-imidazol-2-yl)benzamide] results in decreased expression of GTF2H1 mRNA (PMID 27188386)
- [NOG protein co-treated with Valproic Acid co-treated with dorsomorphin co-treated with 4-(5-benzo(1,3)dioxol-5-yl-4-pyridin-2-yl-1H-imidazol-2-yl)benzamide] results in decreased expression of GTF2H5 mRNA (PMID 27188386)
- [NOG protein co-treated with trichostatin A co-treated with dorsomorphin co-treated with 4-(5-benzo(1,3)dioxol-5-yl-4-pyridin-2-yl-1H-imidazol-2-yl)benzamide] results in decreased expression of GTF2I mRNA (PMID 27188386)
- [NOG protein co-treated with Valproic Acid co-treated with dorsomorphin co-treated with 4-(5-benzo(1,3)dioxol-5-yl-4-pyridin-2-yl-1H-imidazol-2-yl)benzamide] results in decreased expression of GTF2I mRNA (PMID 27188386)
- [NOG protein co-treated with Phenylmercuric Acetate co-treated with dorsomorphin co-treated with 4-(5-benzo(1,3)dioxol-5-yl-4-pyridin-2-yl-1H-imidazol-2-yl)benzamide] results in decreased expression of GTF2IRD1 mRNA (PMID 27188386)
- [NOG protein co-treated with trichostatin A co-treated with dorsomorphin co-treated with 4-(5-benzo(1,3)dioxol-5-yl-4-pyridin-2-yl-1H-imidazol-2-yl)benzamide] results in decreased expression of GTF2IRD1 mRNA (PMID 27188386)
- [NOG protein co-treated with Valproic Acid co-treated with dorsomorphin co-treated with 4-(5-benzo(1,3)dioxol-5-yl-4-pyridin-2-yl-1H-imidazol-2-yl)benzamide] results in decreased expression of GTF2IRD1 mRNA (PMID 27188386)
- [NOG protein co-treated with trichostatin A co-treated with dorsomorphin co-treated with 4-(5-benzo(1,3)dioxol-5-yl-4-pyridin-2-yl-1H-imidazol-2-yl)benzamide] results in decreased expression of GTF2IRD2 mRNA (PMID 27188386)
- [NOG protein co-treated with Valproic Acid co-treated with dorsomorphin co-treated with 4-(5-benzo(1,3)dioxol-5-yl-4-pyridin-2-yl-1H-imidazol-2-yl)benzamide] results in decreased expression of GTF2IRD2 mRNA (PMID 27188386)
- [NOG protein co-treated with Valproic Acid co-treated with dorsomorphin co-treated with 4-(5-benzo(1,3)dioxol-5-yl-4-pyridin-2-yl-1H-imidazol-2-yl)benzamide] results in decreased expression of GTPBP1 mRNA (PMID 27188386)
- [NOG protein co-treated with methylmercuric chloride co-treated with dorsomorphin co-treated with 4-(5-benzo(1,3)dioxol-5-yl-4-pyridin-2-yl-1H-imidazol-2-yl)benzamide] results in increased expression of GTSE1 mRNA (PMID 27188386)
- [NOG protein co-treated with Valproic Acid co-treated with dorsomorphin co-treated with 4-(5-benzo(1,3)dioxol-5-yl-4-pyridin-2-yl-1H-imidazol-2-yl)benzamide] results in increased expression of GTSF1 mRNA (PMID 27188386)
- [NOG protein co-treated with mercuric bromide co-treated with dorsomorphin co-treated with 4-(5-benzo(1,3)dioxol-5-yl-4-pyridin-2-yl-1H-imidazol-2-yl)benzamide] results in decreased expression of GUCA1A mRNA (PMID 27188386)
- [NOG protein co-treated with Phenylmercuric Acetate co-treated with dorsomorphin co-treated with 4-(5-benzo(1,3)dioxol-5-yl-4-pyridin-2-yl-1H-imidazol-2-yl)benzamide] results in decreased expression of GUCA1A mRNA (PMID 27188386)
- [NOG protein co-treated with Vorinostat co-treated with dorsomorphin co-treated with 4-(5-benzo(1,3)dioxol-5-yl-4-pyridin-2-yl-1H-imidazol-2-yl)benzamide] results in increased expression of GUCA1A mRNA (PMID 27188386)
- [NOG protein co-treated with entinostat co-treated with dorsomorphin co-treated with 4-(5-benzo(1,3)dioxol-5-yl-4-pyridin-2-yl-1H-imidazol-2-yl)benzamide] results in decreased expression of GUCY1A1 mRNA (PMID 27188386)
- [NOG protein co-treated with Phenylmercuric Acetate co-treated with dorsomorphin co-treated with 4-(5-benzo(1,3)dioxol-5-yl-4-pyridin-2-yl-1H-imidazol-2-yl)benzamide] results in decreased expression of GUCY1A1 mRNA (PMID 27188386)
- [NOG protein co-treated with Valproic Acid co-treated with dorsomorphin co-treated with 4-(5-benzo(1,3)dioxol-5-yl-4-pyridin-2-yl-1H-imidazol-2-yl)benzamide] results in increased expression of GUCY1A1 mRNA (PMID 27188386)
- [NOG protein co-treated with p-Chloromercuribenzoic Acid co-treated with dorsomorphin co-treated with 4-(5-benzo(1,3)dioxol-5-yl-4-pyridin-2-yl-1H-imidazol-2-yl)benzamide] results in decreased expression of GUCY1A2 mRNA (PMID 27188386)
- [NOG protein co-treated with Phenylmercuric Acetate co-treated with dorsomorphin co-treated with 4-(5-benzo(1,3)dioxol-5-yl-4-pyridin-2-yl-1H-imidazol-2-yl)benzamide] results in increased expression of GUCY1A2 mRNA (PMID 27188386)
- [NOG protein co-treated with entinostat co-treated with dorsomorphin co-treated with 4-(5-benzo(1,3)dioxol-5-yl-4-pyridin-2-yl-1H-imidazol-2-yl)benzamide] results in decreased expression of GUCY1B1 mRNA (PMID 27188386)
- [NOG protein co-treated with mercuric bromide co-treated with dorsomorphin co-treated with 4-(5-benzo(1,3)dioxol-5-yl-4-pyridin-2-yl-1H-imidazol-2-yl)benzamide] results in increased expression of GULP1 mRNA (PMID 27188386)
- [NOG protein co-treated with Phenylmercuric Acetate co-treated with dorsomorphin co-treated with 4-(5-benzo(1,3)dioxol-5-yl-4-pyridin-2-yl-1H-imidazol-2-yl)benzamide] results in increased expression of GULP1 mRNA (PMID 27188386)
- [NOG protein co-treated with Valproic Acid co-treated with dorsomorphin co-treated with 4-(5-benzo(1,3)dioxol-5-yl-4-pyridin-2-yl-1H-imidazol-2-yl)benzamide] results in decreased expression of GUSBP2 mRNA (PMID 27188386)
- [NOG protein co-treated with p-Chloromercuribenzoic Acid co-treated with dorsomorphin co-treated with 4-(5-benzo(1,3)dioxol-5-yl-4-pyridin-2-yl-1H-imidazol-2-yl)benzamide] results in increased expression of GUSBP4 mRNA (PMID 27188386)
